Pik3r5: innate immunity interactions
Curated in InnateDB. Organism: Mus musculus.

PIK3CG physically interacts with Pik3r5 (physical interaction). anti tag coimmunoprecipitation, T cell, acute lymphoblastic leukemia cell line, PMID 17486067